Pathway figure: Renin-angiotensin system (RAS) pathway status in experimental diabetic kidney disease (DKD), based on urine concentration and enzymatic activity of RAS components
Paper: Urine RAS components in mice and people with type 1 diabetes and chronic kidney disease. Jan Wysocki, et al. Am J Physiol Renal Physiol. 2017 Aug 1;313(2):F487-F494. PMC5582909, F1
Candidate Homo sapiens genes, from OCR of the figure and alias matching: CTSG, CTSA, ADAM17, MME
